Organism: Maricaulis maris (strain MCS10) (Caulobacter maris)

Member: Thiazole synthase, gene thiG (Mmar10_1269), UniProt Q0AQ76, EC 2.8.1.10
  [ThiS sulfur-carrier protein]-C-terminal-Gly-aminoethanethioate + 2-iminoacetate + 1-deoxy-D-xylulose 5-phosphate = [ThiS sulfur-carrier protein]-C-terminal Gly-Gly + 2-[(2R,5Z)-2-carboxy-4-methylthiazol-5(2H)-ylidene]ethyl phosphate + 2 H2O + H(+) [RHEA:26297]
  Location: Cytoplasm
  Function: Catalyzes the rearrangement of 1-deoxy-D-xylulose 5-phosphate (DXP) to produce the thiazole phosphate moiety of thiamine. Sulfur is provided by the thiocarboxylate moiety of the carrier protein ThiS. In vitro, sulfur can be provided by H(2)S.
  Evidence for the pathway: by sequence model

Pathway: thiamine diphosphate biosynthesis (cofactor biosynthesis) in Maricaulis maris (strain MCS10) (Caulobacter maris).
